2',3'-Cyclic nucleotide (cpd00913) in ModelSEED biochemistry

formula C5H7O6PR, charge -1, mass 195.0; SMILES *[C@@H]1O[C@H](CO)[C@H]2OP(=O)([O-])O[C@H]21

Synonyms: Nucleoside 2',3'-cyclic phosphate; a nucleoside 2',3'-cyclic phosphate; nucleoside 2',3'-cyclic phosphate(1-)

KEGG C01240; ChEBI 66954

Consumed in:
- H2O + 2',3'-Cyclic nucleotide <=> H+ + Nucleoside 2'-phosphate (rxn02453, EC 3.1.4.37)
- H2O + 2',3'-Cyclic nucleotide <=> H+ + Nucleoside 3'-phosphate (rxn02454, EC 3.1.4.16)
- H2O + 2',3'-Cyclic nucleotide <=> H+ + 3'-Ribonucleotide (rxn49291)